MAP2K6
Organism: Homo sapiens

Complexes listed under this subunit:
MAP2K6 x4 [PDB; PDB:8p7j, PDB:8pm3, PDB:3enm]